D-Alanyl-(R)-lactate (cpd20942) in ModelSEED biochemistry

formula C6H11NO4, charge 0, mass 161.0; SMILES C[C@@H]([NH3+])C(=O)O[C@H](C)C(=O)[O-]; InChIKey QLYOONKPELZQGZ-QWWZWVQMSA-N

Synonyms: (2R)-2-(D-Alanyloxy)propanoic acid; (2R)-2-(D-alanyloxy)propanoic acid zwitterion; (2R)-2-(D-alanyloxy)propionic acid zwitterion; (2R)-2-{[(2R)-2-ammoniopropanoyl]oxy}propanoate; (R)-2-((R)-2-aminopropanoyloxy)propanoic acid zwitterion; (R)-2-((R)-2-aminopropanoyloxy)propionic acid zwitterion; (R)-2-[(R)-2-Aminopropanoyloxy]propanoic acid; (R)-alanyl-(R)-lactic acid zwitterion

KEGG C19694; MetaCyc CPD-12247; ChEBI 61166

Formed in:
- ATP + D-Alanine + D-Lactate <=> ADP + Phosphate + D-Alanyl-(R)-lactate (rxn16431, EC 6.1.2.1)
- H2O [inside] + ATP [inside] + D-Alanyl-(R)-lactate [outside] => ADP [inside] + Phosphate [inside] + H+ [inside] + D-Alanyl-(R)-lactate [inside] (rxn18637, EC 3.6.3.23)
Consumed in:
- ATP + UDP-N-acetylmuramoyl-L-alanyl-D-gamma-glutamyl-meso-2-6-diaminopimelate + D-Alanyl-(R)-lactate <=> ADP + Phosphate + H+ + UDP-N-acetyl-alpha-D-muramoyl-L-alanyl-gamma-D-glutamyl-meso-2,6-diaminopimeloyl-D-alanyl-D-lactate (rxn60487)